5-methylchrysene
Mus musculus, Comparative Toxicogenomics Database, MeSH C008422

5-methylchrysene results in increased mutagenesis of gene:
- Kras (PMID 8571376)
